Drug group: Etidocaine
KEGG drug group DG00804

## Class
- Neuropsychiatric agent
- DG02030  Anesthetics
- DG01675  Local anesthetic
- DG01673  Amide type local anesthetic

## Members
- D04095  Etidocaine (USAN/INN)
- D00737  Etidocaine hydrochloride

## Comment
- ATC code: N01BB07
